Organism: Pectobacterium atrosepticum (strain SCRI 1043 / ATCC BAA-672) (Erwinia carotovora subsp. atroseptica)

Sub-pathway: D-ribose 5-phosphate from beta-D-ribopyranose
Step 1 of 2: D-ribose pyranase, gene rbsD (ECA0010), UniProt Q6DB88, EC 5.4.99.62
  beta-D-ribopyranose = beta-D-ribofuranose [RHEA:25432]
  Location: Cytoplasm
  Function: Catalyzes the interconversion of beta-pyran and beta-furan forms of D-ribose.
  Evidence for the pathway: by sequence model

Pathway: D-ribose degradation (carbohydrate metabolism) in Pectobacterium atrosepticum (strain SCRI 1043 / ATCC BAA-672) (Erwinia carotovora subsp. atroseptica).
